FMN regulon
Corynebacterium amycolatum SK46, RegPrecise 3

Biological process: Riboflavin biosynthesis
Effector: Flavin mononucleotide
Regulator family: RF00050
Regulog: FMN - Corynebacteriaceae
Regulator type: RNA regulatory element
Size: 1 genes in 1 operons
Method: comparative genomics reconstruction; positions are relative to the first gene's start codon

Regulated operons:
- pnuX. Element: ATCGCATTCTCAGGG... at -181 (score 86.6). Genes: pnuX (CORAM0001_0401): Riboflavin transporter PnuX.
